nme2b.2 (ZFIN:ZDB-GENE-000210-33)
GO-CAM causal activity model. Organism: Danio rerio.

Annotated activities:
- nme2b.2 acts causally upstream of or within GTP biosynthetic process [mutant phenotype: PMID 19805292]
- nme2b.2 has nucleoside diphosphate kinase activity [mutant phenotype: PMID 19805292]